# C5x-C6a:N1x+*-*+O6a:C1x+O5x-C1b+O6a; N1x-N1a:C5x-*:C1y-C1c
KEGG reaction class RC00553 (atom-type changes at the reaction centre, the different atoms and the matched atoms)

Substrate-product pairs:
* L-Glutamate / 5-Oxoproline
* D-Glutamate / 5-Oxo-D-proline

Reactions:
* ATP + 5-Oxoproline + 2 H2O <=> ADP + Orthophosphate + L-Glutamate (R00251)
* D-Glutamate <=> 5-Oxo-D-proline + H2O (R01583)

Pathways:
* D-Amino acid metabolism (rn00470)
* Glutathione metabolism (rn00480)
* Metabolic pathways (rn01100)

Orthologs:
* 5-oxoprolinase (ATP-hydrolysing) [EC:3.5.2.9] (K01469)
* 5-oxoprolinase (ATP-hydrolysing) subunit A [EC:3.5.2.9] (K07160)
* D-glutamate cyclase [EC:4.2.1.48] (K22210)
* 5-oxoprolinase (ATP-hydrolysing) subunit B [EC:3.5.2.9] (K23123)
* 5-oxoprolinase (ATP-hydrolysing) subunit C [EC:3.5.2.9] (K23124)
